glucosamine 6-phosphate
organism not stated, Comparative Toxicogenomics Database, MeSH C001293

Interactions in context:
- GNPDA1 protein results in increased metabolism of glucosamine 6-phosphate (PMID 12616532)
